Type: synthetic organic

Targets:
1. EP3 receptor (agonist, full agonist, selective; pEC50 10.4; guinea pig; PMID 8140121)
2. EP3 receptor (agonist, full agonist; pIC50 11.0; dog; PMID 7562572)
3. EP3 receptor [Ptger3] (agonist, full agonist; pEC50 8.7; rat; PMID 16737803)

Ligand: SC46275